One subsystem of Dias2019 - GSM model of S. pneumoniae R6 (BioModels BIOMD0000001090), a genome-scale metabolic model of Streptococcus pneumoniae R6: 3 reactions and 3 genes.

1. L-Alanine<=>D-Alanine, EC 5.1.1.1
   L-Alanine ⇌ D-Alanine  (cytoplasmic)
   Genes: alr [spr1540]
   KEGG R00401

2. ATP+2D-Alanine=>ADP+Orthophosphate+D-Alanyl-D-alanine, EC 6.3.2.4
   2 D-Alanine + ATP → Orthophosphate + ADP + D-Alanyl-D-alanine  (cytoplasmic)
   Genes: ddl [spr1515]
   KEGG R01150

3. D-Alanine+2-Oxoglutarate=>Pyruvate+D-Glutamate, EC 2.6.1.21
   2-Oxoglutarate + D-Alanine → Pyruvate + D-Glutamate  (cytoplasmic)
   Genes: spr1818
   KEGG R01148

Genes: ddl, alr, spr1818

Subsystem: D-Alanine metabolism